Reaction: N(6)-[(R)-lipoyl]-L-lysyl-[lipoyl-carrier protein] (MNXM1090152) + an alcohol + H2O (WATER) = N(6)-[(R)-dihydrolipoyl]-L-lysyl-[lipoyl-carrier protein] (MNXM1091229) + a hydroperoxide (MNXM3335)
Not balanced or not checked.
Compounds:
- N(6)-[(R)-lipoyl]-L-lysyl-[lipoyl-carrier protein] (MNXM1090152; rheaG:10502)
- an alcohol (named as in the source reaction)
- H2O (WATER; mnx:WATER), H2O, charge 0, SMILES [H]O[H]
- N(6)-[(R)-dihydrolipoyl]-L-lysyl-[lipoyl-carrier protein] (MNXM1091229; rheaG:16355)
- a hydroperoxide (MNXM3335; chebi:35924), H4O2*, charge 0, SMILES [H]OO[*]([H])([H])[H]

The same reaction in each source database:
- Rhea: N(6)-[(R)-dihydrolipoyl]-L-lysyl-[lipoyl-carrier protein] + a hydroperoxide = N(6)-[(R)-lipoyl]-L-lysyl-[lipoyl-carrier protein] + an alcohol + H2O

Names: lipoyl-dependent peroxiredoxin
EC numbers: 1.11.1.28 (lipoyl-dependent peroxiredoxin)
Source identifiers: Rhea 62636
MetaNetX MNXR171844
